DOE is involved in the Akt signaling pathway to regulate protein synthesis and lipogenesis
Amelioration of Cancer Cachexia by Dalbergia odorifera Extract Through AKT Signaling Pathway Regulation. Phuong T. Ho, et al. Nutrients. 2024 Nov;16(21). PMC11547832, F8

DOE is involved in the Akt signaling pathway to regulate protein synthesis and lipogenesis. Schematic illustration of the mechanism. A diagram of the proposed mechanism shows that DOE attenuates cachexia symptoms by targeting AKT via PI3K. DOE promotes the phosphorylation of PI3K and then AKT, leading to the downregulation of Atrogin1 and MuRF1 expression levels, and increasing mTOR activation, thus increasing protein synthesis and lipogenesis

Automatic matches of the figure's words to Homo sapiens gene names (unchecked): IRS1, UCP1, MYH2
